FZD5
Organism: Gallus gallus

Ligands in cell-cell communication lists:
- CTHRC1: listed by ConnectomeDB2025; inferred from the human pair; PMID 18606138
- SFRP2 (Secreted frizzled-related protein 2): listed by ConnectomeDB2025; inferred from the human pair; PMID 28840375
- WNT1 (Protein Wnt-1): listed by ConnectomeDB2025; inferred from the human pair; PMID 28733458
- WNT10A: listed by ConnectomeDB2025; inferred from the human pair; PMID 28733458, 11092808
- WNT11 (Protein Wnt-11): listed by ConnectomeDB2025; inferred from the human pair; PMID 34564708
- WNT2: listed by ConnectomeDB2025; inferred from the human pair; PMID 11092808
- WNT2B (Protein Wnt-2b): listed by ConnectomeDB2025; PMID 21856951
- WNT3: listed by ConnectomeDB2025; inferred from the human pair; PMID 28733458
- WNT3A (Protein Wnt-3a): listed by ConnectomeDB2025; inferred from the human pair; PMID 22753465, 25605717, 28733458, 37014927
- WNT4 (Protein Wnt-4): listed by ConnectomeDB2025; inferred from the human pair; PMID 25605717
- WNT5A: listed by ConnectomeDB2025; inferred from the human pair; PMID 11092808, 25605717, 35295855, 37014927, 9054360
- WNT5B: listed by ConnectomeDB2025; inferred from the human pair; PMID 25605717
- WNT7A: listed by ConnectomeDB2025; inferred from the human pair; PMID 12857724, 18230341, 28733458
- WNT7B (Protein Wnt-7b): listed by ConnectomeDB2025; inferred from the human pair; PMID 27869803, 28733458
- WNT8A: listed by ConnectomeDB2025; inferred from the human pair; PMID 28733458
- WNT8B: listed by ConnectomeDB2025; inferred from the human pair; PMID 28733458
- WNT9A (Protein Wnt-9a): listed by ConnectomeDB2025; inferred from the human pair; PMID 28733458
- WNT9B: listed by ConnectomeDB2025; inferred from the human pair; PMID 28733458, 30978219